MNXR198144: 2,4,6/3,5-pentahydroxycyclohexanone hydro-lyase

Reaction: scyllo-inosose (MNXM1102164) = 3D-3,5/4-trihydroxycyclohexane-1,2-dione (MNXM1371002) + H2O (WATER)
Mass and charge balanced.
Compounds:
- scyllo-inosose (MNXM1102164; chebi:17811), C6H10O6, charge 0, SMILES O=C1[C@@H](O)[C@H](O)[C@@H](O)[C@H](O)[C@H]1O
- 3D-3,5/4-trihydroxycyclohexane-1,2-dione (MNXM1371002; chebi:28446), C6H8O5, charge 0, SMILES O=C1C[C@@H](O)[C@H](O)[C@@H](O)C1=O
- H2O (WATER; mnx:WATER), H2O, charge 0, SMILES [H]O[H]
EC numbers: 4.2.1.44 (myo-inosose-2 dehydratase)

The same reaction in each source database:
- KEGG R02782 (2,4,6/3,5-pentahydroxycyclohexanone hydro-lyase): 2,4,6/3,5-Pentahydroxycyclohexanone <=> 3D-3,5/4-Trihydroxycyclohexane-1,2-dione + H2O
- MetaCyc MYO-INOSOSE-2-DEHYDRATASE-RXN: scyllo-inosose => H2O + 3D-(3,5/4)-trihydroxycyclohexane-1,2-dione
- Rhea 14065: scyllo-inosose = 3D-3,5/4-trihydroxycyclohexane-1,2-dione + H2O
- ModelSEED rxn02007 (2,4,6/3,5-Pentahydroxycyclohexanone hydro-lyase; 2,4,6/3,5-Pentahydroxycyclohexanone dehydratase; R02782): 2-Inosose = H2O + DKDI
- ModelSEED rxn15544 (R05659): 2-Inosose = H2O + D-2,3-Diketo 4-deoxy-epi-inositol
